# (Gal3Me)7 (GalNAc)2 (GlcNAc)4 (LFuc)1 (Man)3 (Xyl)1
KEGG glycan G03596

## Properties
- Mass: 3235.1
- Composition: (Gal3Me)7 (GalNAc)2 (GlcNAc)4 (LFuc)1 (Man)3 (Xyl)1

## Cross-references
- CCSD
- GlyTouCan: G05788RB
- JCGGDB: JCGG-STR010288
